betaine aldehyde (ALDH10A9, UniProt Q9STS1)

Organism: Arabidopsis thaliana
EC: 1.2.1.8

Reactions catalysed
Betaine aldehyde + NAD + Water <=> Betaine + NADH + 2 Hydrogen Ion

Function
Betaine aldehyde is an enzyme in the peroxisome that catalyzes a reaction in the glycine betaine biosynthesis pathway whereby betaine aldehyde is converted into glycine betaine.